Pathway figure: Evolutionary convergence in the biosyntheses of the imidazole moieties of histidine and purines
Paper: Evolutionary convergence in the biosyntheses of the imidazole moieties of histidine and purines. Alberto Vázquez-Salazar, et al. PLoS One. 2018;13(4):e0196349. PMC5919458, F3
Candidate Homo sapiens genes, from OCR of the figure and alias matching: S100A6, WDTC1, BRAP, PURB, PFAS

Caption: Both routes start with PRPP and are connected by AICAR. The enzymes for each step are depicted. The enzyme name’s color and the boxes indicate homologous proteins within pathways as well as the semi-enzymatic reaction. It is evident how the imidazole group of the ATP molecule along with the pentose of PRPP become part of AICAR, and goes into the purine synthesis, while the imidazole in IGP forms independently. The red arrow indicates the salvage pathway in which AICAR is recycled into the de novo synthesis of purines. The dashed arrows indicate two or more steps in the route, and for simplicity the cofactors and coenzymes used in these steps have been omitted. *The complex formed by the HisF and HisH proteins is named imidazole glycerol phosphate synthase (IGPS). The full names of the most relevant metabolites and enzymes are given in the text.
